Relations of Homo sapiens ZNF334 in Comparative Toxicogenomics Database, through Pathway Commons

ZNF334 is affected by Arsenic Trioxide [PMID 15761015]; S-(1,2-dichlorovinyl)-L-cysteine [PMID 35811015]; arsenite(3-) [PMID 23974009]; benzo[a]pyrene [PMID 27901495]; cadmium atom [PMID 35301059]; crocidolite asbestos [PMID 25351596]; geraniol [PMID 27683099]; iron dichloride [PMID 35984750]; methylisothiazolinone [PMID 31629900]; methylmercury chloride [PMID 28001369]; nickel atom [PMID 24768652, 25583101]; nickel sulfate [PMID 22714537]; phenylmercury acetate [PMID 26272509]; potassium chromate [PMID 22714537]; silicon dioxide [PMID 25351596]; urethane [PMID 28818685]; valproic acid [PMID 23179753, 28001369].